[125I]CXCL8 (human)
Type: peptide

Targets:
- CXCR1 [CXCR1] (agonist, full agonist; pKd 8.9-9.6; human; PMID 10188995, 12626541)
- CXCR2 [CXCR2] (agonist, full agonist; pKd 9.0-9.4; human; PMID 10188995, 12626541)